(5Z,8Z)-octadecadienoate + O2 = (5S)-hydroperoxy-(6E,8Z)-octadecadienoate
Rhea reaction RHEA:75819

Left side:
- (5Z,8Z)-octadecadienoate: CHEBI:194450; formula C18H31O2, charge -1; SMILES CCCCCCCCC/C=C\C/C=C\CCCC(=O)[O-]
- O2 [dioxygen]: CHEBI:15379; formula O2, charge 0; SMILES O=O
Right side:
- (5S)-hydroperoxy-(6E,8Z)-octadecadienoate [(5S)-HPODE(1−)]: CHEBI:194451; formula C18H31O4, charge -1; SMILES CCCCCCCCC/C=C\C=C\[C@H](CCCC(=O)[O-])OO
Reaction SMILES (left to right): CCCCCCCCC/C=C\C/C=C\CCCC(=O)[O-].O=O>>CCCCCCCCC/C=C\C=C\[C@H](CCCC(=O)[O-])OO
Status: approved, chemically balanced.

Literature: PMID:18287092
